Organisms with evidence: Homo sapiens
Source: MetaCyc
The source copy stores no step order; order and directions below are inferred from shared metabolites.

Reactions in order:
1. a [glycerolipid]-(4Z,7Z,10Z,13Z,16Z,19Z)-docosahexaenoate + H2O => (4Z,7Z,10Z,13Z,16Z,19Z)-docosahexaenoate + a glycerolipid + H+ (EC 3.1.1.4)
   no enzyme is linked to this step in the database
2. (4Z,7Z,10Z,13Z,16Z,19Z)-docosahexaenoate + oxygen + a reduced unknown electron carrier => (17R)-hydroxydocosahexaenoate + H2O + an oxidized unknown electron carrier (EC 1.14.99.-)
   enzyme: 17R-hydroperoxy DHA synthase [Homo sapiens], encoded by PTGS2 (P35354); located in membrane, cytoplasm
3. (17R)-hydroxydocosahexaenoate + oxygen => (7S,17R)-17-hydroxy-7-hydroperoxydocosahexaenoate (EC 1.13.11.34)
   enzyme: (17R)-hydroxydocosahexaenoate 7-lipoxygenase [Homo sapiens], encoded by ALOX5 (P09917)
4. (7S,17R)-17-hydroxy-7-hydroperoxydocosahexaenoate => 7(8)-epoxy-17R-hydroxy-docosahexaenoate + H2O (EC 1.13.11.34)
   enzyme: (17R)-hydroxydocosahexaenoate 7-lipoxygenase [Homo sapiens], encoded by ALOX5 (P09917)
5. 7(8)-epoxy-17R-hydroxy-docosahexaenoate + H2O => aspirin triggered resolvin D2 (EC 3.3.2.-)
   no enzyme is linked to this step in the database
6. 7(8)-epoxy-17R-hydroxy-docosahexaenoate + H2O => aspirin triggered resolvin D1 (EC 3.3.2.-)
   no enzyme is linked to this step in the database
   follows step 4
7. (17R)-hydroxydocosahexaenoate + oxygen => (4S,17R)-17-hydroxy-4-hydroperoxydocosahexaenoate (EC 1.13.11.34)
   enzyme: (17R)-hydroxydocosahexaenoate 4-lipoxygenase [Homo sapiens], encoded by ALOX5 (P09917)
   follows step 2
8. (4S,17R)-17-hydroxy-4-hydroperoxydocosahexaenoate => 4,5-epoxy-17R-hydroxy-docosahexaenoate + H2O (EC 1.13.11.34)
   enzyme: (17R)-hydroxydocosahexaenoate 4-lipoxygenase [Homo sapiens], encoded by ALOX5 (P09917)
9. 4,5-epoxy-17R-hydroxy-docosahexaenoate + H2O => aspirin triggered resolvin D4 (EC 3.3.2.-)
   no enzyme is linked to this step in the database
10. 4,5-epoxy-17R-hydroxy-docosahexaenoate + H2O => aspirin triggered resolvin D3 (EC 3.3.2.-)
   no enzyme is linked to this step in the database
   follows step 8

Genes (2): PTGS2, ALOX5

The pathway described above is: aspirin triggered resolvin D biosynthesis

Identifier: PWY66-395
Pathway class: Specialized Pro-resolving Mediators Biosynthesis
Expected taxonomic range: Mammalia
